Complex: Cbl-Frs2-Grb2 complex
Species: Mus musculus
Database: CORUM
Description: Grb2 bound to tyrosine-phosphorylated Frs2 forms a ternary complex with Cbl by means of resulting in the ubiquitination of fibroblast growth factor receptor and FRS2 in response to FGF stimulation. Sos1 (see complex 6911) and Cbl compete for the same binding site on Grb2.
Functions: ubiquitin-dependent protein catabolic process
Cell line: NIH 3T3 cells
Purification: pull down; anti tag coimmunoprecipitation
Reference: PMID 11997436

Subunits (3):
- Cbl (Cbl proto-oncogene): E3 ubiquitin-protein ligase CBL
- Frs2 (fibroblast growth factor receptor substrate 2): Fibroblast growth factor receptor substrate 2
- Grb2 (growth factor receptor bound protein 2): Growth factor receptor-bound protein 2
